MNXR197217: NADPH-dependent curcumin reductase

Reaction: curcumin + H(+) + NADPH = dihydrocurcumin + NADP(+)
Mass and charge balanced.
Compounds:
- curcumin (MNXM1363622; chebi:3962), C21H20O6, charge 0, SMILES COC1=C(O)C=CC(/C=C/C(=O)CC(=O)/C=C/C2=CC(OC)=C(O)C=C2)=C1
- H(+) (MNXM1; mnx:PROTON), H, charge 1, SMILES [H+]
- NADPH (MNXM738702; chebi:57783), C21H26N7O17P3, charge -4, SMILES NC(=O)C1=CN([C@@H]2O[C@H](COP(=O)([O-])OP(=O)([O-])OC[C@H]3O[C@@H](N4C=NC5=C4N=CN=C5N)[C@H](OP(=O)([O-])[O-])[C@@H]3O)[C@@H](O)[C@H]2O)C=CC1
- dihydrocurcumin (MNXM1371000; chebi:67262), C21H22O6, charge 0, SMILES COC1=C(O)C=CC(/C=C/C(=O)CC(=O)CCC2=CC(OC)=C(O)C=C2)=C1
- NADP(+) (MNXM5; chebi:58349), C21H25N7O17P3, charge -3, SMILES NC(=O)C1=CC=C[N+]([C@@H]2O[C@H](COP(=O)([O-])OP(=O)([O-])OC[C@H]3O[C@@H](N4C=NC5=C4N=CN=C5N)[C@H](OP(=O)([O-])[O-])[C@@H]3O)[C@@H](O)[C@H]2O)=C1
EC numbers: 1.3.1.n3 (curcumin reductase)

The same reaction in each source database:
- Rhea 34819: dihydrocurcumin + NADP(+) = curcumin + NADPH + H(+)
- ModelSEED rxn26440 (NADPH-dependent curcumin reductase; RXN0-6676.c): NADPH + H+ + Curcumin = NADP + dihydrocurcumin
